Target: ADRA2B
Organism: Homo sapiens
Identifier: P18089
Protein name: Alpha-2B adrenergic receptor

Regulation collected from pathway and interaction resources:
DBH+SLC18A1 complex acts on ADRA2B [CellChatDB, CellPhoneDB; PMID 29733063]
DBH+SLC18A2 complex acts on ADRA2B [CellChatDB, CellPhoneDB; PMID 29733063]
DBH+SLC6A2 complex acts on ADRA2B [CellChatDB, CellPhoneDB; PMID 29733063]
GNAI2 (Guanine nucleotide-binding protein G(i) subunit alpha-2) acts on ADRA2B [CellTalkDB, EMBRACE, Fantom5, HPRD, Ramilowski2015, connectomeDB2020, iTALK; PMID 2169434]
PNMT+SLC18A1 complex acts on ADRA2B [CellChatDB, CellPhoneDB; PMID 29733063]
PNMT+SLC18A2 complex acts on ADRA2B [CellChatDB, CellPhoneDB; PMID 29733063]
Signalling regulators without a cited paper, each activates ADRA2B: DBH [HPMR, Wang]
Signalling regulators without a cited paper, each acts on ADRA2B: PNMT [CellPhoneDB]
SP1 (Transcription factor Sp1) induces transcription of ADRA2B [RegNetwork, TRED, TRRUST, DoRothEA confidence A; PMID 15037199]
STAT6 (Signal transducer and activator of transcription 6) induces transcription of ADRA2B [TRRUST, DoRothEA confidence D; PMID 15037199]
TFAP2A (Transcription factor AP-2-alpha) induces transcription of ADRA2B [RegNetwork, TRED, TRRUST, DoRothEA confidence A; PMID 15037199]
439260 acts on ADRA2B [Guide2Pharma; PMID 9605427, 9824686]
5816 acts on ADRA2B [Guide2Pharma; PMID 9605427]
Binding partners, no direction known: EIF2B1 [HPRD, InnateDB; PMID 9235896]

Intercellular roles and location: cell surface, cell surface ligand, extracellular, intracellular, plasma membrane, plasma membrane transmembrane, receptor, transmembrane